Pathway figure: ‘Apoptotic execution phase’ gene enrichment in cisplatin-treated samples
Paper: RBM5 reduces small cell lung cancer growth, increases cisplatin sensitivity and regulates key transformation-associated pathways. Julie J. Loiselle, et al. Heliyon. 2016 Nov;2(11):e00204. PMC5133678, F14
Automatic matches of the figure's words to Homo sapiens gene names (unchecked): SATB1, LMNB1, CLSPN, HMGB1, HMGB2

Caption: ‘Apoptotic execution phase’ gene enrichment in cisplatin-treated samples. Differentially expressed genes between cisplatin treated control vs. T2 (A) or control vs. C4 (B) are presented in purple in a portion of the Reactome ‘Apoptotic execution phase’ pathway.
